Changes in OSM signaling
Phenotype reversion in fetal human liver epithelial cells identifies the role of an intermediate mesoendodermal stage before hepatic maturation. Mari Inada, et al. J Cell Sci. ;121(Pt 7):1002-1013. PMC2695499, F10

Changes in OSM signaling. (a-c) Microarray data analysis of OSM signaling in PP cells versus cultured cells. Genes with higher expression in PP cells are in pink, those expressed less well in PP cells are in green, those not expressed are in grey (IL6ST, interleukin-6 signal transducer). The OSM signaling pathway was intact, although STAT3 was upregulated in cultured cells, probably explaining the responsiveness of P3 cells to added OSM.

Candidate Homo sapiens genes, from OCR of the figure and alias matching: OSM, IL6ST, OSMR, JAK1, JAK2, TYK2, STAT3
Candidate Mus musculus genes, from OCR of the figure and alias matching: Osm, Il6st, Osmr, Jak1, Jak2, Tyk2, Stat3
